PDCL: pathway-derived functional interactions
Reactome functional interaction network. Organism: Homo sapiens.

- PDCL is acted on by [catalysis] CSNK2A1, CSNK2A2, CSNK2B.
- PDCL is acted on by [expression control] CREB1, NFKB1.
- PDCL is functionally linked, without direction, to [same complex, shared input] CCT2, CCT3, CCT4, CCT5, CCT6A, CCT7, CCT8, GNB1, GNB2, GNB3, GNB4, GNB5, GNG2, TCP1.
- PDCL is functionally linked, without direction, to [shared input] GNA11, GNA14, GNA15, GNAQ.